EC 1.14.11.55: ectoine hydroxylase

Reaction catalysed:
- L-ectoine + 2-oxoglutarate + O2 = 5-hydroxyectoine + succinate + CO2
Other names: ectoine dioxygenase
Comments:
- The enzyme, found in bacteria, is specific for ectoine.
Class: Oxidoreductases (EC 1.-.-.-) > Acting on paired donors, with incorporation or reduction of molecular oxygen. The oxygen incorporated need not be derived from O2 (EC 1.14.-.-) > With 2-oxoglutarate as one donor, and incorporation of one atom each of oxygen into both donors (EC 1.14.11.-)
Rhea reactions: L-ectoine + 2-oxoglutarate + O2 = 5-hydroxyectoine + succinate + CO2 (RHEA:45740)
Cofactors recorded on its proteins: Fe(2+) (10)

Swiss-Prot proteins (10 in 10 organisms):
- Bordetella bronchiseptica (strain ATCC BAA-588 / NCTC 13252 / RB50) (Alcaligenes bronchisepticus): ectD (Q7WHJ0)
- Bordetella parapertussis (strain 12822 / ATCC BAA-587 / NCTC 13253): ectD (Q7W977)
- Halomonas elongata (strain ATCC 33173 / DSM 2581 / NBRC 15536 / NCIMB 2198 / 1H9): ectD (E1VA04)
- Nocardia farcinica (strain IFM 10152): ectD (Q5YW75)
- Sphingopyxis alaskensis (strain DSM 13593 / LMG 18877 / RB2256) (Sphingomonas alaskensis): ectD (Q1GNW5)
- Streptomyces anulatus (Streptomyces chrysomallus): ectD (Q6QUY7)
- Streptomyces avermitilis (strain ATCC 31267 / DSM 46492 / JCM 5070 / NBRC 14893 / NCIMB 12804 / NRRL 8165 / MA-4680): ectD (Q829L6)
- Streptomyces coelicolor (strain ATCC BAA-471 / A3(2) / M145): ectD (Q93RV9)
- Stutzerimonas stutzeri (strain A1501) (Pseudomonas stutzeri): ectD (A4VFY4)
- Virgibacillus salexigens (Salibacillus salexigens): ectD (Q2TDY4)
